Organism: Homo sapiens
Source: Surfaceome, subclasses

Members (10):
IGSF1, LILRA1, LILRA2, LILRA4, LILRA5, LILRA6, LILRB1, LILRB2, LILRB3, LILRB5

Category: IG;LILR